Pathway: glyoxylate cycle
Organism: Chromohalobacter israelensis (strain ATCC BAA-138 / DSM 3043 / CIP 106854 / NCIMB 13768 / 1H11) (Chromohalobacter salexigens)

Class: Carbohydrate metabolism

Sub-pathway: (S)-malate from isocitrate
Step 2 of 2: Malate synthase G, gene glcB (Csal_3154), UniProt Q1QSR0, EC 2.3.3.9
  glyoxylate + acetyl-CoA + H2O = (S)-malate + CoA + H(+) [RHEA:18181]
  Cofactors: Mg(2+)
  Location: Cytoplasm
  Function: Involved in the glycolate utilization. Catalyzes the condensation and subsequent hydrolysis of acetyl-coenzyme A (acetyl-CoA) and glyoxylate to form malate and CoA.
  Evidence for the pathway: by sequence model
